Organism: Nitrosomonas europaea (strain ATCC 19718 / CIP 103999 / KCTC 2705 / NBRC 14298)

Sub-pathway: malonyl-CoA from acetyl-CoA
Step 1 of 1: Acetyl-coenzyme A carboxylase carboxyl transferase subunit alpha, gene accA (NE1021), UniProt Q82VP5, EC 2.1.3.15
  N(6)-carboxybiotinyl-L-lysyl-[protein] + acetyl-CoA = N(6)-biotinyl-L-lysyl-[protein] + malonyl-CoA [RHEA:54728]
  Location: Cytoplasm
  Function: Component of the acetyl coenzyme A carboxylase (ACC) complex. First, biotin carboxylase catalyzes the carboxylation of biotin on its carrier protein (BCCP) and then the CO(2) group is transferred by the carboxyltransferase to acetyl-CoA to form malonyl-CoA.
  Evidence for the pathway: by sequence model

Pathway: malonyl-CoA biosynthesis (lipid metabolism) in Nitrosomonas europaea (strain ATCC 19718 / CIP 103999 / KCTC 2705 / NBRC 14298).
